Compound: (5Z,9E,14Z)-(8xi,11xi,12S)-8,11,12-Trihydroxyicosa-5,9,14-trienoate
KEGG compound C04843
Also called: (5Z,9E,14Z)-(8xi,11xi,12S)-8,11,12-Trihydroxyicosa-5,9,14-trienoic acid; Trioxilin A3

## Properties
* Formula: C20H34O5
* Exact mass: 354.2406
* Mol weight: 354.48

## Reactions
* (5Z,9E,14Z)-(8xi,11R,12S)-11,12-Epoxy-8-hydroxyicosa-5,9,14-trienoic acid + H2O <=> (5Z,9E,14Z)-(8xi,11xi,12S)-8,11,12-Trihydroxyicosa-5,9,14-trienoate (R04609, EC 3.3.2.7)

## Classification
* Lipids > FA  Fatty acyls > FA03 Eicosanoids > FA0309 Hepoxilins

## Cross-references
* PubChem: 7400
* ChEBI: 15630
* LIPIDMAPS: LMFA03050022
* NIKKAJI: J2.755.942E
